Reaction: CMP (MNXM1103302) + KDO(2)-lipid IV(A) (glucosediaminyl) (MNXM148293) = KDO-lipid IV(A) (glucosediaminyl) (MNXM148295) + CMP-3-deoxy-D-manno-octulosonate (MNXM737872)
Not balanced or not checked.
Compounds:
- CMP (MNXM1103302; chebi:60377), C9H12N3O8P, charge -2, SMILES NC1=NC(=O)N([C@@H]2O[C@H](COP(=O)([O-])[O-])[C@@H](O)[C@H]2O)C=C1
- KDO(2)-lipid IV(A) (glucosediaminyl) (MNXM148293; biggM:kdo2lipid4n)
- KDO-lipid IV(A) (glucosediaminyl) (MNXM148295; biggM:kdolipid4n)
- CMP-3-deoxy-D-manno-octulosonate (MNXM737872; biggM:ckdo), C17H24N3O15P, charge -2, SMILES NC1=NC(=O)N(C2OC(COP(=O)([O-])OC3(C(=O)[O-])CC(O)C(O)C(C(O)CO)O3)C(O)C2O)C=C1

The same reaction in each source database:
- BiGG: CMP C9H12N3O8P + H+ + KDO(2)-lipid IV(A) (glucosediaminyl) = CMP-3-deoxy-D-manno-octulosonate + KDO-lipid IV(A) (glucosediaminyl)

Names: 3-deoxy-D-manno-octulosonic acid transferase (glucosediaminyl)

Source identifiers: BiGG MOAT2N
MetaNetX MNXR101685
